CWC15
Organism: Homo sapiens
Identifier: Q9P013
Protein name: Spliceosome-associated protein CWC15 homolog

Regulation collected from pathway and interaction resources:
1. E2F4 (Transcription factor E2F4) regulates transcription of CWC15 [HTRIdb; PMID 17531812]
2. Binding partners, no direction known: CTNNBL1 [HINT, IntAct, Lit-BM-17; PMID 20176811, 33961781, 35271311, 22365833, 26186194]; PRNP [Lit-BM-17, SPIKE; PMID 18482256]; PRNP [Lit-BM-17, SPIKE; PMID 18482256]

Intercellular roles and location: intracellular